A biochemical reaction

Equation
Diethyl (2R,3R)-2-methyl-3-hydroxysuccinate + NADP+ <=> Diethyl 2-methyl-3-oxosuccinate + NADPH + H+

Compounds
  NADPH (C00005, C21H30N7O17P3)
  NADP+ (C00006, C21H29N7O17P3)
  H+ (C00080, H)
  Diethyl 2-methyl-3-oxosuccinate (C04067, C9H14O5)
  Diethyl (2R,3R)-2-methyl-3-hydroxysuccinate (C04586, C9H16O5)

Substrate-product pairs
  NADPH / NADP+ (RC00001)
  Diethyl 2-methyl-3-oxosuccinate / Diethyl (2R,3R)-2-methyl-3-hydroxysuccinate (RC01146)

Name of this reaction: diethyl-(2R,3R)-2-methyl-3-hydroxysuccinate:NADP+ 3-oxidoreductase
KEGG reaction R04387

Enzymes
  diethyl 2-methyl-3-oxosuccinate reductase (EC 1.1.1.229)

Cross-references
  RHEA: 21011
